RUVBL1-TUBB4A complex
Homo sapiens, CORUM

RUVBL1/TIP49a co-localizes to alpha- and gamma-tubulin in the mitotic spindle (PMID: 14506706). RUVBL1 was found to be associated with tubulin TUBB4A (PMID: 26496610).

Synonyms: TIP49A-TUBB4A complex
Functions: regulation of mitotic cell cycle; alpha-tubulin binding
Disease: Mutations in the TUBB4A gene lead to microtubule accumulation with hypomyelination and demyelination (PMID: 28393430).
Cell line: HeLa cells
Purification: mass spectrometry studies of complexes; western blot; fluorescence microscopy
Reference: PMID 26496610

Subunits (2):
- RUVBL1 (RuvB like AAA ATPase 1): RuvB-like 1
- TUBB4A (tubulin beta 4A class IVa): Tubulin beta-4A chain
